A compound

Properties
- Formula: C11H17N2O8P
- Exact mass: 336.0723
- Mol weight: 336.23

Reactions
- NADH + H2O <=> AMP + this compound (R11104, EC 3.6.1.22)

The compound described above: NMNH
KEGG compound C21113
Also called: Reduced nicotinamide nucleotide

Cross-references
- PubChem: 312642082
